Capuani2015 - Human Core Catabolic Network (BioModels MODEL1506170000): Cysteine Metabolism
Organism: Homo sapiens
1 reaction.

- L-Methionine + L-Serine + CoA + 4 ATP + NAD+ + 4 H2O → L-Cysteine + Succinyl-CoA + 4 ADP + 4 Phosphate + 4 H+ + NADH + Ammonium + Methyl_group in the model. series of lumped reactions to make cysteine from serine and metathione, no gene assigned.